A KEGG ortholog group

Functional classification
KEGG Orthology (KO) > Not Included in Pathway or Brite > Unclassified: genetic information processing > Translation

This ortholog is tRNA methyltransferase.
KEGG ortholog K07585

Cross-references
COG: COG2117
